Angiopoietin–TIE signaling pathway in the vascular endothelium
Insight into the Role of Angiopoietins in Ageing-Associated Diseases. Shin-ichiro Hayashi, et al. Cells. 2020 Dec;9(12):2636. PMC7762563, F2

Angiopoietin–TIE signaling pathway in the vascular endothelium. (a) The schema indicates Ang-TIE signaling in vascular ECs. Ang1 promotes endothelial cell survival, vessel stability and barrier function via activation of signaling receptor TIE2 and its downstream targets, PI3K/AKT and Rho family GTPases. Ang1-TIE2-PI3K/AKT signaling inhibits NF-kB, FOXO 1 and FOXO 1-induced Ang2. Ang2 is a weak agonist or antagonist which modulates Ang1-TIE2 pathway. Upon inflammation and vascular injury, Ang2, stored in Weibel-Palade bodies, are released in circulation, antagonizes Ang1-TIE2 signaling and then increases FOXO1 and Ang2. Unlike signaling receptor TIE2, TIE1 is an orphan receptor homolog of TIE2, and mostly does not react to ligands. In some cases, TIE2 signaling is stimulated by phosphorylation due in part to the TIE receptor complex with TIE1. TIE2 activation is also achieved by the inhibition of a VE-PTP, which dephosphorylates and deactivates TIE2. Note that ‘P’ next to the intracellular part of TIE2 indicates phosphorylation. (b) The left upper panel shows transmission EM images with schematic indication of vascular ECs and pericytes. The right upper panel indicates that abundant Ang1 enhances endothelial barrier function and stabilizes vessels. In contrast, abundant Ang2 decreases endothelial barrier function and increases vascular permeability, leading to the formation of leaky vessels (Right lower panel).

Candidate Homo sapiens genes, from OCR of the figure and alias matching: RHO, FOXO1, TIE1
